D-allo-threonine + D-leucine + D-alanine + L-proline + 2 L-leucine + A = fusahexin + AH2 + 6 H2O
Rhea reaction RHEA:72047

Left side:
- D-allo-threonine [D-allothreonine zwitterion]: CHEBI:58645; formula C4H9NO3, charge 0; SMILES C[C@@H](O)[C@@H]([NH3+])C(=O)[O-]
- D-leucine [D-leucine zwitterion]: CHEBI:143079; formula C6H13NO2, charge 0; SMILES CC(C)C[C@@H]([NH3+])C(=O)[O-]
- D-alanine [D-alanine zwitterion]: CHEBI:57416; formula C3H7NO2, charge 0; SMILES C[C@@H]([NH3+])C(=O)[O-]
- L-proline [L-proline zwitterion]: CHEBI:60039; formula C5H9NO2, charge 0; SMILES O=C([O-])[C@@H]1CCC[NH2+]1
- A [hydrogen acceptor]: CHEBI:13193; formula R, charge 0; SMILES *
- 2 x L-leucine [L-leucine zwitterion]: CHEBI:57427; formula C6H13NO2, charge 0; SMILES CC(C)C[C@H]([NH3+])C(=O)[O-]
Right side:
- fusahexin: CHEBI:191392; formula C30H50N6O7, charge 0; SMILES CC(C)C[C@@H]1NC(=O)[C@@H](C)NC(=O)[C@H](CC(C)C)NC(=O)[C@@H](CC(C)C)NC(=O)[C@@H]2CC[C@H]3O[C@H](C)[C@@H](NC1=O)C(=O)N32
- AH2 [hydrogen donor]: CHEBI:17499; formula H2R, charge 0; SMILES [H]*[H]
- 6 x H2O [water]: CHEBI:15377; formula H2O, charge 0; SMILES O
Reaction SMILES (left to right): C[C@@H](O)[C@@H]([NH3+])C(=O)[O-].CC(C)C[C@@H]([NH3+])C(=O)[O-].C[C@@H]([NH3+])C(=O)[O-].O=C([O-])[C@@H]1CCC[NH2+]1.CC(C)C[C@H]([NH3+])C(=O)[O-].CC(C)C[C@H]([NH3+])C(=O)[O-].*>>CC(C)C[C@@H]1NC(=O)[C@@H](C)NC(=O)[C@H](CC(C)C)NC(=O)[C@@H](CC(C)C)NC(=O)[C@@H]2CC[C@H]3O[C@H](C)[C@@H](NC1=O)C(=O)N32.[H]*[H].[H]O[H].[H]O[H].[H]O[H].[H]O[H].[H]O[H].[H]O[H]
Status: approved, chemically balanced.

Enzymes curated in Swiss-Prot (1 proteins, 1 organisms):
- Gibberella zeae (strain ATCC MYA-4620 / CBS 123657 / FGSC 9075 / NRRL 31084 / PH-1) (Wheat head blight fungus) (Fusarium graminearum): NRPS4, Nonribosomal peptide synthetase 4 (I1RF49; physiological direction left-to-right; experimental; PMID:34292732)

Literature: PMID:34292732
